baicalin
Bos taurus, Comparative Toxicogenomics Database, MeSH C038044

Effects on cell and tissue processes:
- baicalin results in decreased positive regulation of apoptotic process, in Sertoli Cells, Cells, Cultured (PMID 26103447)
- baicalin results in decreased positive regulation of cellular response to heat, in Sertoli Cells, Cells, Cultured (PMID 26103447)
- [baicalin results in decreased positive regulation of cellular response to heat] which results in decreased activity of CASP3 protein, in Sertoli Cells, Cells, Cultured (PMID 26103447)
- [baicalin results in decreased positive regulation of cellular response to heat] which results in decreased expression of CASP3 mRNA, in Sertoli Cells, Cells, Cultured (PMID 26103447)
- [baicalin results in decreased positive regulation of cellular response to heat] which results in decreased expression of CASP8 mRNA, in Sertoli Cells, Cells, Cultured (PMID 26103447)
- [baicalin results in decreased positive regulation of cellular response to heat] which results in decreased expression of FASLG mRNA, in Sertoli Cells, Cells, Cultured (PMID 26103447)
- [baicalin results in decreased positive regulation of cellular response to heat] which results in decreased expression of FASLG protein, in Sertoli Cells, Cells, Cultured (PMID 26103447)
- [baicalin results in decreased positive regulation of cellular response to heat] which results in decreased expression of FAS mRNA, in Sertoli Cells, Cells, Cultured (PMID 26103447)
- [baicalin results in decreased positive regulation of cellular response to heat] which results in decreased expression of FAS protein, in Sertoli Cells, Cells, Cultured (PMID 26103447)
- [baicalin results in decreased positive regulation of cellular response to heat] which results in increased expression of CASP3 protein, in Sertoli Cells, Cells, Cultured (PMID 26103447)
- [baicalin results in decreased positive regulation of cellular response to heat] which results in increased expression of CASP8 protein, in Sertoli Cells, Cells, Cultured (PMID 26103447)
